Curated chemical-gene interactions, Comparative Toxicogenomics Database
Organism: Rattus norvegicus

Interactions in context:
- 1-(6-((3-methoxyestra-1,3,5(10)-trien-17-yl)amino)hexyl)-1H-pyrrole-2,5-dione inhibits the reaction [the compound promotes the reaction [CAMK2A protein binds to DRD3 protein]] (PMID 19217379)
- SCH 23390 inhibits the reaction [the compound promotes the reaction [CAMK2A protein binds to DRD3 protein]] (PMID 19217379)
- the compound promotes the reaction [CAMK2A protein binds to DRD3 protein] (PMID 19217379)

Compound: SK&F 83959 (MeSH C080703)
